ADP-L-glycero-beta-D-manno-heptose biosynthesis in Yersinia pseudotuberculosis serotype IB (strain PB1/+)

Class: Nucleotide-sugar biosynthesis

Sub-pathway: ADP-L-glycero-beta-D-manno-heptose from D-glycero-beta-D-manno-heptose 7-phosphate
Step 1 of 4: Bifunctional protein HldE, gene hldE (YPTS_3550), UniProt B2K2H4, EC 2.7.1.167, 2.7.7.70
  D-glycero-beta-D-manno-heptose 7-phosphate + ATP = D-glycero-beta-D-manno-heptose 1,7-bisphosphate + ADP + H(+) [RHEA:27473]
  D-glycero-beta-D-manno-heptose 1-phosphate + ATP + H(+) = ADP-D-glycero-beta-D-manno-heptose + diphosphate [RHEA:27465]
  Function: Catalyzes the phosphorylation of D-glycero-D-manno-heptose 7-phosphate at the C-1 position to selectively form D-glycero-beta-D-manno-heptose-1,7-bisphosphate.
  Function: Catalyzes the ADP transfer from ATP to D-glycero-beta-D-manno-heptose 1-phosphate, yielding ADP-D-glycero-beta-D-manno-heptose.
  Evidence for the pathway: by sequence model
Step 3 of 4: Bifunctional protein HldE, gene hldE (YPTS_3550), UniProt B2K2H4, EC 2.7.1.167, 2.7.7.70
  D-glycero-beta-D-manno-heptose 7-phosphate + ATP = D-glycero-beta-D-manno-heptose 1,7-bisphosphate + ADP + H(+) [RHEA:27473]
  D-glycero-beta-D-manno-heptose 1-phosphate + ATP + H(+) = ADP-D-glycero-beta-D-manno-heptose + diphosphate [RHEA:27465]
  Function: Catalyzes the phosphorylation of D-glycero-D-manno-heptose 7-phosphate at the C-1 position to selectively form D-glycero-beta-D-manno-heptose-1,7-bisphosphate.
  Function: Catalyzes the ADP transfer from ATP to D-glycero-beta-D-manno-heptose 1-phosphate, yielding ADP-D-glycero-beta-D-manno-heptose.
  Evidence for the pathway: by sequence model
Step 4 of 4: ADP-L-glycero-D-manno-heptose-6-epimerase, gene hldD (YPTS_0057), UniProt B2JYP2, EC 5.1.3.20
  ADP-D-glycero-beta-D-manno-heptose = ADP-L-glycero-beta-D-manno-heptose [RHEA:17577]
  Cofactors: NADP(+)
  Function: Catalyzes the interconversion between ADP-D-glycero-beta-D-manno-heptose and ADP-L-glycero-beta-D-manno-heptose via an epimerization at carbon 6 of the heptose.
  Evidence for the pathway: by sequence model
